iIT341: Tryptophan Biosynthesis
Organism: Helicobacter pylori 26695
5 reactions and 5 genes.

- Chorismate + L-Glutamine → Anthranilate + L-Glutamate + H+ + Pyruvate in the cytosol. Anthranilate synthase (EC 4.1.3.27), encoded by HP1282 and HP1281.
- Anthranilate + 5-Phospho-alpha-D-ribose 1-diphosphate → Diphosphate + N-(5-Phospho-D-ribosyl)anthranilate in the cytosol. Anthranilate phosphoribosyltransferase (EC 2.4.2.18), encoded by trpD.
- C'-(3-Indolyl)-glycerol 3-phosphate + L-Serine → Glyceraldehyde 3-phosphate + H2O + L-Tryptophan in the cytosol. Tryptophan synthase (indoleglycerol phosphate) (EC 4.2.1.20), encoded by HP1278 and trpA.
- C'-(3-Indolyl)-glycerol 3-phosphate → Glyceraldehyde 3-phosphate + Indole in the cytosol. Tryptophan synthase (indoleglycerol phosphate) (EC 4.1.2.8, 4.2.1.20), encoded by HP1278 and trpA.
- Indole + L-Serine → H2O + L-Tryptophan in the cytosol. Tryptophan synthase (indole) (EC 4.2.1.122, 4.2.1.20), encoded by HP1278 and trpA.